Pathway: 2-deoxy-D-ribose 1-phosphate degradation
Organism: Helicobacter acinonychis (strain Sheeba)

Class: Carbohydrate degradation

Sub-pathway: D-glyceraldehyde 3-phosphate and acetaldehyde from 2-deoxy-alpha-D-ribose 1-phosphate
Step 1 of 2: Phosphopentomutase, gene deoB (Hac_0399), UniProt Q17YP1, EC 5.4.2.7
  2-deoxy-alpha-D-ribose 1-phosphate = 2-deoxy-D-ribose 5-phosphate [RHEA:27658]
  alpha-D-ribose 1-phosphate = D-ribose 5-phosphate [RHEA:18793]
  Cofactors: Mn(2+)
  Location: Cytoplasm
  Function: Isomerase that catalyzes the conversion of deoxy-ribose 1-phosphate (dRib-1-P) and ribose 1-phosphate (Rib-1-P) to deoxy-ribose 5-phosphate (dRib-5-P) and ribose 5-phosphate (Rib-5-P), respectively.
  Evidence for the pathway: by sequence model
